Reaction: Phosphatidylinositol(18:2(9Z,12Z)/20:5(5Z,8Z,11Z,14Z,17Z)) (MNXM1093619) + ATP (MNXM3) = 1-Phosphatidyl-1D-myo-inositol 3-phosphate(18:2(9Z,12Z)/20:5(5Z,8Z,11Z,14Z,17Z)) (MNXM1093639) + ADP (MNXM40333)
Not balanced or not checked.
Compounds:
- Phosphatidylinositol(18:2(9Z,12Z)/20:5(5Z,8Z,11Z,14Z,17Z)) (MNXM1093619; biggM:pail182n6205n3)
- ATP (MNXM3; chebi:30616), C10H12N5O13P3, charge -4, SMILES NC1=NC=NC2=C1N=CN2[C@@H]1O[C@H](COP(=O)([O-])OP(=O)([O-])OP(=O)([O-])[O-])[C@@H](O)[C@H]1O
- 1-Phosphatidyl-1D-myo-inositol 3-phosphate(18:2(9Z,12Z)/20:5(5Z,8Z,11Z,14Z,17Z)) (MNXM1093639; biggM:pail3p182n6205n3)
- ADP (MNXM40333; chebi:456216), C10H12N5O10P2, charge -3, SMILES NC1=NC=NC2=C1N=CN2[C@@H]1O[C@H](COP(=O)([O-])OP(=O)([O-])[O-])[C@@H](O)[C@H]1O

The same reaction in each source database:
- BiGG: ADP C10H12N5O10P2 + H+ + 1-Phosphatidyl-1D-myo-inositol 3-phosphate(18:2(9Z,12Z)/20:5(5Z,8Z,11Z,14Z,17Z)) = ATP C10H12N5O13P3 + Phosphatidylinositol(18:2(9Z,12Z)/20:5(5Z,8Z,11Z,14Z,17Z))

Names: Phosphatidylinositol 3-kinase (18:2(9Z,12Z)/20:5(5Z,8Z,11Z,14Z,17Z))

Source identifiers: BiGG PIP3K_LNA_EPA_c
MetaNetX MNXR160761
